Organism: Homo sapiens
Source: miRTarBase
Content: experimentally tested microRNA to target interactions; genes are those of the organism named

Weak evidence from HITS-CLIP, PMID 19536157 (11):
BSDC1 EPGN KLF13 MGAT5 MRPS15 NELL2 PAOX PTDSS2 STUM TBL2 TRAF2

Weak evidence from HITS-CLIP, PMID 22927820 (2):
- SPRED1 (sprouty related EVH1 domain containing 1)
- EIF2AK2 (eukaryotic translation initiation factor 2 alpha kinase 2)

Weak evidence from HITS-CLIP, PMID 23313552 (27):
SCNM1, ZBTB8B, ZNF850, TMEM216, SLC27A1, GPKOW, CYCS, PPIL4, DARS2, ACOT2, PNO1, CRIPT, CACNG8, PER2, GNS, CCDC38, C1orf174, C5AR2, CPE, FTO, SOAT1, ZNF749, SHOC2, SLX4IP, GEMIN4,
GNG4, SKIL

Weak evidence from HITS-CLIP, PMID 23706177 (10):
- MCUR1 (mitochondrial calcium uniporter regulator 1)
- RFC2 (replication factor C subunit 2)
- COX6B1 (cytochrome c oxidase subunit 6B1)
- ZNF584 (zinc finger protein 584)
- STAT2 (signal transducer and activator of transcription 2)
- PRIM2 (DNA primase subunit 2)
- CDKAL1 (CDKAL1 threonylcarbamoyladenosine tRNA methylthiotransferase)
- PLAAT3 (phospholipase A and acyltransferase 3)
- HRH4 (histamine receptor H4)
- PRORP (protein only RNase P catalytic subunit)

Weak evidence from HITS-CLIP, PMID 23824327 (56):
TMEM170A, PPEF2, ZNF783, MIDEAS, ABHD17B, MPHOSPH8, PLEKHA2, RRM2, ZNF891, ZNF585B, ZNF451, FBXW2, ZNF770, LIPC, MRPS16, CENPN, FMO4, LRIG2, CYP20A1, AGO1, CLPB, TPM3, GLRX2, SLC33A1, MANSC1,
PDCL3, STIL, UBE2N, RBM12B, ZNF556, ZNF583, TMEM65, ELP6, RD3, TNPO3, DCTN6, NRXN3, ENTPD5, NDST3, SLC24A4, EIF1AD, MUC20, OLFML2A, GPR75, KLRD1, AASDHPPT, TMEM109, TAF1B, ZNF581, ZC3H12B,
MICOS10, DARS1, OGFRL1, FZD4, DIAPH1, PDPN

Weak evidence from HITS-CLIP, PMID 24906430 (1):
- TBC1D24 (TBC1 domain family member 24)

Weak evidence from HITS-CLIP, PMID 27418678 (1):
- RCN2 (reticulocalbin 2)

Weak evidence from PAR-CLIP, PMID 20371350 (8):
- CCR4 (C-C motif chemokine receptor 4)
- JUND (JunD proto-oncogene, AP-1 transcription factor subunit)
- MARS2 (methionyl-tRNA synthetase 2, mitochondrial)
- MRPL12 (mitochondrial ribosomal protein L12)
- NDUFA7 (NADH:ubiquinone oxidoreductase subunit A7)
- PCSK9 (proprotein convertase subtilisin/kexin type 9)
- RGS19 (regulator of G protein signaling 19)
- ZBTB37 (zinc finger and BTB domain containing 37)

Weak evidence from PAR-CLIP, PMID 21572407 (15):
- EIF5AL1 (eukaryotic translation initiation factor 5A like 1)
- ZNF587 (zinc finger protein 587)
- SAE1 (SUMO1 activating enzyme subunit 1)
- SLC2A5 (solute carrier family 2 member 5)
- GPR27 (G protein-coupled receptor 27)
- ZSWIM6 (zinc finger SWIM-type containing 6)
- EIF5A (eukaryotic translation initiation factor 5A)
- PPM1L (protein phosphatase, Mg2+/Mn2+ dependent 1L)
- SESN2 (sestrin 2)
- CBY3 (chibby family member 3)
- HOXB3 (homeobox B3)
- SYAP1 (synapse associated protein 1)
- ITGA3 (integrin subunit alpha 3)
- LUC7L (LUC7 like)
- ARHGDIA (Rho GDP dissociation inhibitor alpha)

Weak evidence from PAR-CLIP, PMID 22012620 (4):
CSNK2A1, NUP93, UBR1, ESRRB

Weak evidence from PAR-CLIP, PMID 22100165 (1):
TPD52L1

Weak evidence from PAR-CLIP, PMID 22291592 (2):
- BTRC (beta-transducin repeat containing E3 ubiquitin protein ligase)
- GRK1 (G protein-coupled receptor kinase 1)

Weak evidence from PAR-CLIP, PMID 23446348 (10):
TNK2, H2BC17, MRPL52, IKZF3, POLR2F, SLIT1, FAAH, C1orf210, TIAL1, MCM8

Weak evidence from PAR-CLIP, PMID 23592263 (83):
ABL1, ACSBG1, ACTR1A, ADD2, ALG9, ASGR2, ATP6V0A2, BCAS4, BKGD, BTG2, CALML3, CARD8, CASP16P, CD4, CDC5L, CDCP1, CLPSL1, CNBP, COL8A1, CPA4, CRISPLD2, CRKL, CSTF2, CYP8B1, DCPS,
E2F3, EFNB1, FADS1, FAM168A, GABPB1, GDE1, GLG1, GM2A, GON7, GSR, GUF1, HHIPL1, HSP90B1, IRAG1, LBX1, LETMD1, LIX1L, MAVS, MTMR10, MTUS1, MYADM, NACC1, NECAB3, NEDD4L, PAPOLA,
PFAS, PHYKPL, RAX, RESF1, RFT1, RFX2, RNF20, SLC25A34, SLC29A1, SLC35E3, SLC35F6, SLC37A2, SLFN12L, SMARCD1, SNAP23, SNORC, SOCS1, SPOPL, SPPL2A, STK17B, SUMF2, THEM6, TIMM8A, TIPIN, TOR1AIP2,
TTC39B, UGGT1, UPK2, VPS33A, ZER1, ZNF527, ZNF669, ZNF788P

Weak evidence from PAR-CLIP, PMID 23708386 (1):
- AREL1 (apoptosis resistant E3 ubiquitin protein ligase 1)

Weak evidence from PAR-CLIP, PMID 24398324 (1):
- ACVR1B (activin A receptor type 1B)

Weak evidence from PAR-CLIP, PMID 26701625 (45):
DR1, CLEC17A, ARHGAP39, RBM23, TNFRSF10A, NCEH1, CD3G, RHBDF2, ALDOA, MMACHC, TRIM6, EEIG1, NBL1, FBXL18, S100A16, PLXNB1, NUDT8, NANP, MICOS10-NBL1, HOOK3, LDB1, HSPG2, KIAA0513, PCDHB16, LINC01556,
WASF2, MSI2, GPATCH3, RAB11FIP4, STK35, JUNB, H2AC11, PIGO, DDR1, PIGW, PLCD3, CERS2, AKT1S1, DUSP4, UNC5B, NFIC, TYRO3, ELF3, PPP2R2A, DCAF11

Weak evidence from PAR-CLIP, PMID 27292025 (92):
ABCB7, ABCF1, AKR7A2, ANKDD1A, ANKMY1, ARGFX, ARL5A, ARPP19, ATF7IP, ATM, ATOH8, BLOC1S5, C1GALT1C1, CANX, CDC14B, CHP1, COLCA1, COTL1, DCPH1, DTWD2, DYNC1LI2, EFCAB11, ERN1, ETV7, FAM234B,
FLCN, GGCX, GJC1, GNL3L, GPALPP1, GPR63, GTF3C6, INAFM1, IRAK2, KIF3A, KLF2, KNL1, KRTAP9-6, LIN54, LIPG, LPXN, MAGI3, MCM9, MED17, MED28, MISO1, MPZL3, MRPS21, MTPAP, NCAPG2,
NKAP, NPFFR1, NT5DC3, NUCB1, OR2A4, PDK1, POFUT2, PPM1K, PRPS1, PTCD2, RASSF9, RBM28, RFLNB, RGS9BP, RMDN1, RNF125, RPH3AL, RPL24, RTL8C, SESN1, SETD9, SFXN2, SFXN3, SHMT1, SLC30A10,
SNRNP35, SNTB2, SPATS2L, TBCCD1, TIMELESS, TMEM169, TMEM33, TTC39C, VENTX, WNT8B, ZCCHC4, ZDHHC24, ZNF101, ZNF124, ZNF280C, ZNF490, ZNF699

microRNA: hsa-miR-4695-5p
